Caption: Pathway and subcellular compartmentation of isoprenoid biosynthesis in M. polymorpha. In addition to plastidial, cytosolic, endoplasmic reticulum-cytosol, and mitochondrial sites of isoprenoid biosynthesis, we propose that in M. polymorpha and in other liverworts, the oil body is a new cellular site of isoprenoid metabolism in addition to its known sequestering role.
Paper: Cellular Localization of Isoprenoid Biosynthetic  Enzymes in Marchantia polymorpha. Uncovering a New Role of Oil Bodies. Claude Suire, et al. Plant Physiol. 2000 Nov;124(3):971-978. PMC59197, F6
Pathway figure: Pathway and subcellular compartmentation of isoprenoid biosynthesis in M
